Caption: Blood Transcription Module gene expression changes that were correlated with metabolite changes. Node color gradient encodes fold change from pre-vaccination. In red: up-regulated compared to pre-vaccination; in blue: down-regulated compared to pre-vaccination. Edges represent correlation between Blood Transcription Modules and metabolite responses. Edge thickness and edge color is scaled with increasing correlation. Circles represent Blood Transcription Modules. Boxes are used for metabolites. Metabolites are labeled by mass-to-charge ratio (m/z) and retention time (rt). In addition, mappings to KEGG metabolic pathways are included as part of metabolite labels if a matching KEGG compound could be identified. For example, the metabolite peak with m/z = 180.087 and rt = 211s is a tentative match to protonated glucosamine by accurate mass and was linked to the Amino sugar and nucleotide sugar metabolism and Metabolic KEGG pathways (). (A): Day 2 IFN-γ signature; (B): Day 2 T cell signature; (C): Day 14: B cell signature. KEGG pathway information was added for metabolites with an annotation confidence score ≥ 2 based on HMDB mappings.
Paper: Transcriptomic and Metabolic Responses to a Live-Attenuated Francisella tularensis Vaccine. Johannes B. Goll, et al. Vaccines (Basel). 2020 Sep;8(3):412. PMC7563297, F7
Pathway figure: Blood Transcription Module gene expression changes that were correlated with metabolite changes
